Histone-lysine N-methyltransferase SUV39H1 (gene SUV39H1, UniProt O43463, HMDBP00422, locus Xp11.23); also called H3-K9-HMTase 1, Histone H3-K9 methyltransferase 1, Lysine N-methyltransferase 1A, Position-effect variegation 3-9 homolog, Su(var)3-9 homolog 1, Suppressor of variegation 3-9 homolog 1

Organism: Homo sapiens
EC: 2.1.1.-
Location: Nucleus; Chromosome; centromere
General function: Involved in chromatin binding
Specific function: Histone methyltransferase that specifically trimethylates 'Lys-9' of histone H3 using monomethylated H3 'Lys-9' as substrate. Also weakly methylates histone H1 (in vitro). H3 'Lys-9' trimethylation represents a specific tag for epigenetic transcriptional repression by recruiting HP1 (CBX1, CBX3 and/or CBX5) proteins to methylated histones. Mainly functions in heterochromatin regions, thereby playing a central role in the establishment of constitutive heterochromatin at pericentric and telomere regions. H3 'Lys-9' trimethylation is also required to direct DNA methylation at pericentric repeats. SUV39H1 is targeted to histone H3 via its interaction with RB1 and is involved in many processes, such as repression of MYOD1-stimulated differentiation, regulation of the control switch for exiting the cell cycle and entering differentiation, repression by the PML-RARA fusion protein, BMP-induced repression, repression of switch recombination to IgA and regulation of telomere length. Component of the eNoSC (energy-dependent nucleolar silencing) complex, a complex that mediates silencing of rDNA in response to intracellular energy status and acts by recruiting histone-modifying enzymes. The eNoSC complex is able to sense the energy status of cell: upon glucose starvation, elevation of NAD(+)/NADP(+) ratio activates SIRT1, leading to histone H3 deacetylation followed by dimethylation of H3 at 'Lys-9' (H3K9me2) by SUV39H1 and the formation of silent chromatin in the rDNA locus.
Domains: Chromo (PF00385), SET (PF00856), Pre-SET (PF05033)

Reactions:
S-Adenosylmethionine + L-lysine-[histone] = S-Adenosylhomocysteine + N(6)-methyl-L-lysine-[histone] (experimental data)
Protein lysine + S-Adenosylmethionine = Protein N6-methyl-L-lysine + S-Adenosylhomocysteine (experimental data; R03875)
S-Adenosylmethionine + Protein N6-methyl-L-lysine = S-Adenosylhomocysteine + Protein N6,N6-dimethyl-L-lysine (experimental data; R04866)
S-Adenosylmethionine + Protein N6,N6-dimethyl-L-lysine = S-Adenosylhomocysteine + Protein N6,N6,N6-trimethyl-L-lysine (experimental data; R04867)

Pathways:
Lysine degradation (map00310)

Associated metabolites:
S-Adenosylmethionine; S-Adenosylhomocysteine

Gene Ontology:
Biological process: cell cycle; transcription, DNA-dependent; cell differentiation; virus-host interaction; chromatin silencing at rDNA; rRNA processing
Cellular component: chromosome, centromeric region; rDNA heterochromatin; chromatin silencing complex; condensed nuclear chromosome
Component: nucleus; chromatin; chromosomal part; intracellular organelle part; organelle part; intracellular membrane-bounded organelle; membrane-bounded organelle; organelle
Function: protein-lysine n-methyltransferase activity; histone-lysine n-methyltransferase activity; ion binding; protein methyltransferase activity; transferase activity; zinc ion binding; transition metal ion binding; chromatin binding; transferase activity, transferring one-carbon groups; methyltransferase activity; cation binding; metal ion binding; binding; catalytic activity
Molecular function: zinc ion binding; histone methyltransferase activity (H3-K9 specific); chromatin binding
Process: chromatin modification; cellular process; cellular component organization at cellular level; organelle organization; chromosome organization; chromatin organization; chromatin assembly or disassembly

References:
PMID 14702039, PMID 15489334, PMID 18669648, PMID 19690332, PMID 17081983, PMID 17924679, PMID 19413330, PMID 15772651, PMID 16688220, PMID 10202156, PMID 10671371, PMID 10949293, PMID 10848615, PMID 11242053, PMID 11484059, PMID 12711603, PMID 12101246, PMID 12917624, PMID 12789259, PMID 14765126, PMID 15107829, PMID 16103223, PMID 16818776, PMID 16519522, PMID 16858404, PMID 16449642, PMID 16652147, PMID 16409643, PMID 18485871, PMID 19218236